ATP6V1G2 (ATPase, H+ transporting, lysosomal 13kDa, V1 subunit G2)
Signalling relations curated in SPIKE. Organism: Homo sapiens.

- Interacts with: ATP6V1E1 (Y2H) [PMID 14667819, 17145710]